Curated chemical-gene interactions, Comparative Toxicogenomics Database (part 5 of 6)
Organism: Rattus norvegicus

- the compound inhibits the reaction [Potassium Dichromate results in increased lipid catabolic process], in Theca Cells, Cells, Cultured (PMID 23470461)
- the compound inhibits the reaction [Potassium Dichromate results in increased lipid catabolic process], in Granulosa Cells, Cell Line, Transformed (PMID 23470461)
- the compound inhibits the reaction [[Sodium Benzoate affects lipid catabolic process] which results in increased abundance of Malondialdehyde], in Corpus Striatum (PMID 35187746)
- the compound inhibits the reaction [[Sodium Benzoate affects lipid catabolic process] which results in increased abundance of Malondialdehyde], in Hippocampus (PMID 35187746)
- the compound inhibits the reaction [[Sodium Benzoate affects lipid catabolic process] which results in increased abundance of Malondialdehyde], in Frontal Lobe (PMID 35187746)
- hydroquinone inhibits the reaction [[[ammonium ferrous sulfate co-treated with the compound] affects lipid catabolic process] which results in increased abundance of Thiobarbituric Acid Reactive Substances], in Liver, Mitochondria (PMID 24026541)
- punicalagin inhibits the reaction [[ammonium ferrous sulfate co-treated with the compound] results in increased lipid catabolic process], in Liver (PMID 28709945)
- [Quercetin co-treated with Vitamin E co-treated with the compound] inhibits the reaction [Cadmium Chloride results in increased lipid catabolic process], in Kidney (PMID 21284339)
- Quercetin inhibits the reaction [[[ammonium ferrous sulfate co-treated with the compound] affects lipid catabolic process] which results in increased abundance of Thiobarbituric Acid Reactive Substances], in Liver, Mitochondria (PMID 24026541)
- robustaside B inhibits the reaction [[[ammonium ferrous sulfate co-treated with the compound] affects lipid catabolic process] which results in increased abundance of Thiobarbituric Acid Reactive Substances], in Liver, Mitochondria (PMID 24026541)
- [Zinc co-treated with Vitamin E co-treated with the compound] inhibits the reaction [sodium arsenite results in increased lipid catabolic process], in Brain (PMID 23619517)
- [Dexamethasone co-treated with the compound co-treated with Indomethacin] results in increased lipid droplet formation, in Molar, Dental Pulp, Stem Cells, Cells, Cultured, Adipocytes (PMID 28758259)
- the compound inhibits the reaction [Arsenic results in decreased lipid homeostasis], in Mitochondria, Liver (PMID 24295472)
- the compound inhibits the reaction [[Arsenic results in decreased lipid homeostasis] which results in decreased abundance of Phospholipids], in Mitochondria, Liver (PMID 24295472)
- the compound inhibits the reaction [[Arsenic results in decreased lipid homeostasis] which results in increased abundance of Cholesterol], in Mitochondria, Liver (PMID 24295472)
- the compound inhibits the reaction [[Arsenic results in decreased lipid homeostasis] which results in increased abundance of Fatty Acids, Nonesterified], in Mitochondria, Liver (PMID 24295472)
- the compound inhibits the reaction [[Arsenic results in decreased lipid homeostasis] which results in increased abundance of Triglycerides], in Mitochondria, Liver (PMID 24295472)
- 2,3,5-trimethyl-6-(12-hydroxy-5,10-dodecadiynyl)-1,4-benzoquinone inhibits the reaction [[ferrous chloride co-treated with the compound] results in increased lipid oxidation], in Brain, Subcellular Fractions (PMID 23238474)
- 2,3,5-trimethyl-6-(12-hydroxy-5,10-dodecadiynyl)-1,4-benzoquinone inhibits the reaction [[[ferrous chloride co-treated with the compound] results in increased lipid oxidation] which results in increased abundance of Thiobarbituric Acid Reactive Substances], in Brain, Subcellular Fractions (PMID 23238474)
- the compound inhibits the reaction [Arsenic results in increased lipid oxidation], in Mitochondria, Liver (PMID 24295472)
- the compound inhibits the reaction [[Arsenic results in increased lipid oxidation] which results in increased abundance of Lipid Peroxides], in Mitochondria, Liver (PMID 24295472)
- the compound inhibits the reaction [[Arsenic results in increased lipid oxidation] which results in increased abundance of Thiobarbituric Acid Reactive Substances], in Mitochondria, Liver (PMID 24295472)
- the compound inhibits the reaction [Ethanol results in increased lipid oxidation], in Testis (PMID 25637669)
- the compound inhibits the reaction [Fructose results in increased lipid oxidation], in Jejunum (PMID 31005848)
- the compound inhibits the reaction [[Fructose results in increased lipid oxidation] which results in increased abundance of Thiobarbituric Acid Reactive Substances], in Jejunum (PMID 31005848)
- the compound inhibits the reaction [Sodium Fluoride results in increased lipid oxidation], in Liver (PMID 34089294)
- the compound inhibits the reaction [[Sodium Fluoride results in increased lipid oxidation] which results in increased abundance of Malondialdehyde], in Liver (PMID 34089294)
- baicalein inhibits the reaction [[ferrous chloride co-treated with the compound] results in increased lipid oxidation], in Brain, Subcellular Fractions (PMID 23238474)
- baicalein inhibits the reaction [[[ferrous chloride co-treated with the compound] results in increased lipid oxidation] which results in increased abundance of Thiobarbituric Acid Reactive Substances], in Brain, Subcellular Fractions (PMID 23238474)
- BW B70C inhibits the reaction [[ferrous chloride co-treated with the compound] results in increased lipid oxidation], in Brain, Subcellular Fractions (PMID 23238474)
- BW B70C inhibits the reaction [[[ferrous chloride co-treated with the compound] results in increased lipid oxidation] which results in increased abundance of Thiobarbituric Acid Reactive Substances], in Brain, Subcellular Fractions (PMID 23238474)
- [ferrous chloride co-treated with the compound] results in increased lipid oxidation, in Brain, Subcellular Fractions (PMID 23238474)
- [[ferrous chloride co-treated with the compound] results in increased lipid oxidation] which results in increased abundance of Thiobarbituric Acid Reactive Substances, in Brain, Subcellular Fractions (PMID 23238474)
- Masoprocol inhibits the reaction [[ferrous chloride co-treated with the compound] results in increased lipid oxidation], in Brain, Subcellular Fractions (PMID 23238474)
- Masoprocol inhibits the reaction [[[ferrous chloride co-treated with the compound] results in increased lipid oxidation] which results in increased abundance of Thiobarbituric Acid Reactive Substances], in Brain, Subcellular Fractions (PMID 23238474)
- Resveratrol inhibits the reaction [[ferrous chloride co-treated with the compound] results in increased lipid oxidation], in Brain, Subcellular Fractions (PMID 23238474)
- Resveratrol inhibits the reaction [[[ferrous chloride co-treated with the compound] results in increased lipid oxidation] which results in increased abundance of Thiobarbituric Acid Reactive Substances], in Brain, Subcellular Fractions (PMID 23238474)
- [Selenium co-treated with retinol acetate co-treated with the compound co-treated with alpha-Tocopherol] inhibits the reaction [[Cadmium results in increased lipid oxidation] which results in increased abundance of Malondialdehyde], in Testis (PMID 33372294)
- zileuton inhibits the reaction [[ferrous chloride co-treated with the compound] results in increased lipid oxidation], in Brain, Subcellular Fractions (PMID 23238474)
- zileuton inhibits the reaction [[[ferrous chloride co-treated with the compound] results in increased lipid oxidation] which results in increased abundance of Thiobarbituric Acid Reactive Substances], in Brain, Subcellular Fractions (PMID 23238474)
- the compound inhibits the reaction [Sodium Benzoate affects locomotion involved in locomotory behavior] (PMID 35187746)
- [the compound co-treated with alpha-Tocopherol] inhibits the reaction [sodium arsenite affects lymphocyte homeostasis], in Thymus Gland, Lymphocytes (PMID 37704839)
- [the compound co-treated with alpha-Tocopherol] inhibits the reaction [sodium arsenite affects lymphocyte homeostasis], in Blood (PMID 37704839)
- the compound inhibits the reaction [Rosuvastatin Calcium results in decreased male gonad development] (PMID 28729172)
- the compound inhibits the reaction [bornyl caffeate results in increased MAP kinase activity], in PC12 Cells (PMID 24907532)
- 4-hydroxytoremifene inhibits the reaction [[the compound co-treated with [Adenosine Diphosphate co-treated with ferric chloride]] results in increased membrane lipid catabolic process], in Microsomes, Liver (PMID 9303565)
- 6-hydroxy-2,5,7,8-tetramethylchroman-2-carboxylic acid inhibits the reaction [[Hydrogen Peroxide co-treated with ferrous chloride co-treated with the compound] results in increased membrane lipid catabolic process], in Prosencephalon, Synapses, Cell Membrane (PMID 9139234)
- 6-methoxytryptoline inhibits the reaction [[Aluminum co-treated with the compound co-treated with ferric chloride] results in increased membrane lipid catabolic process], in Synaptosomes (PMID 12755500)
- alpha-Tocopherol inhibits the reaction [[the compound co-treated with [Adenosine Diphosphate co-treated with ferric chloride]] results in increased membrane lipid catabolic process], in Microsomes, Liver (PMID 9303565)
- alpha-Tocopherol inhibits the reaction [the compound results in increased membrane lipid catabolic process], in Kidney (PMID 7732629)
- alpha-Tocopherol inhibits the reaction [[Iron co-treated with the compound] results in increased membrane lipid catabolic process], in Brain, Synaptosomes (PMID 11551671)
- alpha-Tocopherol inhibits the reaction [[Iron co-treated with the compound] results in increased membrane lipid catabolic process], in Testis, Microsomes (PMID 18758914)
- alpha-Tocopherol inhibits the reaction [[Iron co-treated with the compound] results in increased membrane lipid catabolic process], in Testis, Mitochondria (PMID 18758914)
- [Aluminum co-treated with the compound co-treated with ferric chloride] results in increased membrane lipid catabolic process, in Synaptosomes (PMID 12755500)
- the compound affects the reaction [ferric ammonium citrate results in increased membrane lipid catabolic process], in Myocardium, Cells, Cultured (PMID 2769018)
- [the compound co-treated with [Adenosine Diphosphate co-treated with ferric chloride]] results in increased membrane lipid catabolic process, in Microsomes, Liver (PMID 9303565)
- [the compound co-treated with Adenosine Diphosphate co-treated with ferric chloride] results in increased membrane lipid catabolic process, in Heart, Microsomes (PMID 2706019)
- [the compound co-treated with Adenosine Diphosphate co-treated with ferric chloride] results in increased membrane lipid catabolic process, in Microsomes, Liver (PMID 2706019)
- [the compound co-treated with adenosine diphosphate-ferric chelate] results in increased membrane lipid catabolic process, in Epidermis, Microsomes (PMID 6619568)
- [the compound co-treated with Zinc] inhibits the reaction [Lead results in increased membrane lipid catabolic process], in Liver (PMID 20025841)
- the compound inhibits the reaction [[barium chloride results in increased membrane lipid catabolic process] which results in increased abundance of Malondialdehyde], in Heart (PMID 27941167)
- the compound inhibits the reaction [bisphenol A results in increased membrane lipid catabolic process], in Liver (PMID 12767684)
- the compound inhibits the reaction [Endrin results in increased membrane lipid catabolic process] (PMID 2353831)
- the compound inhibits the reaction [[Fluorouracil results in increased membrane lipid catabolic process] which results in increased abundance of Malondialdehyde], in Liver (PMID 26921358)
- the compound inhibits the reaction [Lead results in increased membrane lipid catabolic process], in Liver (PMID 20025841)
- the compound inhibits the reaction [potassium bromate results in increased membrane lipid catabolic process], in Kidney (PMID 1544873)
- the compound inhibits the reaction [Rosuvastatin Calcium affects membrane lipid catabolic process], in Testis (PMID 30240002)
- the compound inhibits the reaction [sodium arsenite results in increased membrane lipid catabolic process], in Heart (PMID 23194016)
- the compound inhibits the reaction [sodium arsenite results in increased membrane lipid catabolic process], in Hepatocytes, Cell Line (PMID 20028703)
- the compound inhibits the reaction [Vitamin E deficiency results in increased membrane lipid catabolic process], in Liver (PMID 6650302)
- the compound inhibits the reaction [Vitamin E deficiency results in increased membrane lipid catabolic process], in Brain (PMID 6650302)
- the compound inhibits the reaction [Vitamin E deficiency results in increased membrane lipid catabolic process], in Kidney (PMID 6650302)
- the compound promotes the reaction [[alpha-Linolenic Acid co-treated with ferrous sulfate] results in increased membrane lipid catabolic process], in Hepatocytes, Cells, Cultured (PMID 7616398)
- the compound promotes the reaction [alpha-Linolenic Acid promotes the reaction [Paraquat results in increased membrane lipid catabolic process]], in Hepatocytes, Cells, Cultured (PMID 7616398)
- the compound results in decreased membrane lipid catabolic process, in Microsomes, Liver (PMID 7248325)
- the compound results in increased membrane lipid catabolic process, in Epidermis, Microsomes (PMID 6619568)
- the compound results in increased membrane lipid catabolic process, in Kidney (PMID 7732629)
- Butylated Hydroxytoluene inhibits the reaction [[Iron co-treated with the compound] results in increased membrane lipid catabolic process], in Brain, Synaptosomes (PMID 11551671)
- CAT inhibits the reaction [the compound results in increased membrane lipid catabolic process], in Epidermis, Microsomes (PMID 6619568)
- [Copper co-treated with the compound co-treated with Hydrogen Peroxide] results in increased membrane lipid catabolic process, in Microsomes (PMID 10580364)
- Diethylstilbestrol inhibits the reaction [[the compound co-treated with [Adenosine Diphosphate co-treated with ferric chloride]] results in increased membrane lipid catabolic process], in Microsomes, Liver (PMID 9303565)
- Estradiol inhibits the reaction [[the compound co-treated with [Adenosine Diphosphate co-treated with ferric chloride]] results in increased membrane lipid catabolic process], in Microsomes, Liver (PMID 9303565)
- [ferrous sulfate co-treated with the compound co-treated with Hydrogen Peroxide] results in increased membrane lipid catabolic process, in Brain (PMID 10580364)
- [ferrous sulfate co-treated with the compound co-treated with Hydrogen Peroxide] results in increased membrane lipid catabolic process, in Microsomes, Liver (PMID 10580364)
- [ferrous sulfate co-treated with the compound] results in increased membrane lipid catabolic process, in Brain (PMID 9806698)
- [ferrous sulfate co-treated with the compound] results in increased membrane lipid catabolic process, in Liver (PMID 9806698)
- [ferrous sulfate co-treated with the compound] results in increased membrane lipid catabolic process, in Kidney (PMID 9806698)
- [ferrous sulfate co-treated with the compound] results in increased membrane lipid catabolic process, in Lung (PMID 9806698)
- [ferrous sulfate co-treated with the compound] results in increased membrane lipid catabolic process, in Heart (PMID 9806698)
- [ferrous sulfate co-treated with the compound] results in increased membrane lipid catabolic process, in Aorta (PMID 9806698)
- [ferrous sulfate co-treated with the compound] results in increased membrane lipid catabolic process, in Cerebral Cortex, Subcellular Fractions (PMID 3587766)
- [Hydrogen Peroxide co-treated with ferrous chloride co-treated with the compound] results in increased membrane lipid catabolic process, in Prosencephalon, Synapses, Cell Membrane (PMID 9139234)
- [Iron co-treated with the compound] results in increased membrane lipid catabolic process, in Brain, Synaptosomes (PMID 11551671)
- [Iron co-treated with the compound] results in increased membrane lipid catabolic process, in Testis, Microsomes (PMID 12531249, 18758914)
- [Iron co-treated with the compound] results in increased membrane lipid catabolic process, in Testis, Mitochondria (PMID 12531249, 18758914)
- Melatonin inhibits the reaction [[Aluminum co-treated with the compound co-treated with ferric chloride] results in increased membrane lipid catabolic process], in Synaptosomes (PMID 12755500)
- Melatonin inhibits the reaction [[Iron co-treated with the compound] results in increased membrane lipid catabolic process], in Testis, Microsomes (PMID 12531249, 18758914)
- Melatonin inhibits the reaction [[Iron co-treated with the compound] results in increased membrane lipid catabolic process], in Testis, Mitochondria (PMID 12531249, 18758914)
- Mexiletine inhibits the reaction [[Copper co-treated with the compound co-treated with Hydrogen Peroxide] results in increased membrane lipid catabolic process], in Microsomes (PMID 10580364)
- Mexiletine inhibits the reaction [[ferrous sulfate co-treated with the compound co-treated with Hydrogen Peroxide] results in increased membrane lipid catabolic process], in Brain (PMID 10580364)
- Mexiletine inhibits the reaction [[ferrous sulfate co-treated with the compound co-treated with Hydrogen Peroxide] results in increased membrane lipid catabolic process], in Microsomes, Liver (PMID 10580364)
- N-acetylserotonin inhibits the reaction [[Iron co-treated with the compound] results in increased membrane lipid catabolic process], in Testis, Microsomes (PMID 18758914)
- N-acetylserotonin inhibits the reaction [[Iron co-treated with the compound] results in increased membrane lipid catabolic process], in Testis, Mitochondria (PMID 18758914)
- Nifedipine inhibits the reaction [[the compound co-treated with Adenosine Diphosphate co-treated with ferric chloride] results in increased membrane lipid catabolic process], in Microsomes, Liver (PMID 2706019)
- Nifedipine inhibits the reaction [[the compound co-treated with Adenosine Diphosphate co-treated with ferric chloride] results in increased membrane lipid catabolic process], in Heart, Microsomes (PMID 2706019)
- Propofol inhibits the reaction [[ferrous sulfate co-treated with the compound] results in increased membrane lipid catabolic process], in Brain (PMID 9806698)
- Propofol inhibits the reaction [[ferrous sulfate co-treated with the compound] results in increased membrane lipid catabolic process], in Liver (PMID 9806698)
- Propofol inhibits the reaction [[ferrous sulfate co-treated with the compound] results in increased membrane lipid catabolic process], in Kidney (PMID 9806698)
- Propofol inhibits the reaction [[ferrous sulfate co-treated with the compound] results in increased membrane lipid catabolic process], in Lung (PMID 9806698)
- Propofol inhibits the reaction [[ferrous sulfate co-treated with the compound] results in increased membrane lipid catabolic process], in Heart (PMID 9806698)
- Propofol inhibits the reaction [[ferrous sulfate co-treated with the compound] results in increased membrane lipid catabolic process], in Aorta (PMID 9806698)
- [[Sodium Selenite results in increased abundance of Selenium] which co-treated with the compound] inhibits the reaction [[barium chloride results in increased membrane lipid catabolic process] which results in increased abundance of Malondialdehyde], in Heart (PMID 27941167)
- Toremifene analog inhibits the reaction [[the compound co-treated with [Adenosine Diphosphate co-treated with ferric chloride]] results in increased membrane lipid catabolic process], in Microsomes, Liver (PMID 9303565)
- Toremifene inhibits the reaction [[the compound co-treated with [Adenosine Diphosphate co-treated with ferric chloride]] results in increased membrane lipid catabolic process], in Microsomes, Liver (PMID 9303565)
- [Vitamin E co-treated with the compound] inhibits the reaction [Streptozocin results in increased membrane lipid catabolic process] (PMID 18549673)
- [Vitamin E co-treated with the compound] results in decreased membrane lipid catabolic process, in Microsomes, Liver (PMID 7248325)
- the compound inhibits the reaction [3,5-dichloroaniline results in decreased membrane organization], in Kidney Cortex, Cells, Cultured (PMID 26808022)
- the compound inhibits the reaction [Sodium Benzoate affects memory] (PMID 35187746)
- the compound inhibits the reaction [Food Additives results in increased micronucleus organization], in Erythrocytes (PMID 16758767)
- the compound inhibits the reaction [sodium arsenite results in increased micronucleus organization], in Bone Marrow Cells (PMID 29736388)
- the compound inhibits the reaction [[lead acetate results in increased abundance of Lead] which results in decreased NADH dehydrogenase activity], in Cerebellum, Synaptosomes (PMID 32407874)
- the compound inhibits the reaction [Arsenic results in decreased NADPH oxidation], in Mitochondria, Liver (PMID 24295472)
- [Selenium co-treated with retinol acetate co-treated with the compound co-treated with alpha-Tocopherol] inhibits the reaction [Cadmium results in increased necrotic cell death], in Seminiferous Tubules (PMID 33372294)
- the compound inhibits the reaction [Cadmium Chloride results in increased negative regulation of carbohydrate metabolic process], in Blood, Serum (PMID 38284084)
- the compound inhibits the reaction [[metanil yellow results in increased negative regulation of catalase activity] which results in decreased activity of CAT protein], in Liver, Kidney (PMID 30738991)
- the compound inhibits the reaction [sodium arsenite affects negative regulation of catalase activity], in Heart (PMID 23194016)
- the compound inhibits the reaction [sodium arsenite affects negative regulation of catalase activity], in Hepatocytes, Cell Line (PMID 20028703)
- the compound inhibits the reaction [sodium arsenite affects negative regulation of cell population proliferation], in Hepatocytes, Cell Line (PMID 20028703)
- [the compound co-treated with Vitamin E] inhibits the reaction [Diethylhexyl Phthalate results in decreased negative regulation of establishment of Sertoli cell barrier], in Testis (PMID 29940330)
- the compound inhibits the reaction [barium chloride results in increased negative regulation of glutathione peroxidase activity], in Heart (PMID 27941167)
- the compound inhibits the reaction [Rosuvastatin Calcium results in increased negative regulation of glutathione peroxidase activity], in Testis (PMID 30240002)
- the compound inhibits the reaction [sodium arsenite affects negative regulation of glutathione peroxidase activity], in Heart (PMID 23194016)
- the compound inhibits the reaction [Sodium Fluoride results in increased negative regulation of glutathione peroxidase activity], in Liver (PMID 34089294)
- [[Sodium Selenite results in increased abundance of Selenium] which co-treated with the compound] inhibits the reaction [barium chloride results in increased negative regulation of glutathione peroxidase activity], in Heart (PMID 27941167)
- the compound inhibits the reaction [Cadmium Chloride results in increased negative regulation of low-density lipoprotein particle clearance], in Blood, Serum (PMID 38284084)
- the compound inhibits the reaction [Arsenic results in increased negative regulation of mitochondrial calcium ion concentration], in Mitochondria, Liver (PMID 24295472)
- the compound inhibits the reaction [sodium arsenite results in increased negative regulation of mitotic cell cycle], in Bone Marrow Cells (PMID 29736388)
- the compound affects negative regulation of reactive oxygen species biosynthetic process, in Astrocytes, Cell Line (PMID 23284918)
- the compound inhibits the reaction [barium chloride results in increased negative regulation of superoxide dismutase activity], in Heart (PMID 27941167)
- the compound inhibits the reaction [sodium arsenite affects negative regulation of superoxide dismutase activity], in Heart (PMID 23194016)
- the compound inhibits the reaction [sodium arsenite affects negative regulation of superoxide dismutase activity], in Hepatocytes, Cell Line (PMID 20028703)
- the compound inhibits the reaction [Sodium Fluoride results in increased negative regulation of superoxide dismutase activity], in Liver (PMID 34089294)
- the compound inhibits the reaction [Rosuvastatin Calcium results in increased negative regulation of testosterone biosynthetic process], in Testis (PMID 30240002)
- the compound inhibits the reaction [Sodium Benzoate results in increased neuron death], in Cerebral Cortex (PMID 35187746)
- the compound inhibits the reaction [Sodium Benzoate results in increased neuron death], in Hippocampus (PMID 35187746)
- the compound inhibits the reaction [nickel sulfate results in increased nitric oxide biosynthetic process], in Serum (PMID 23463385)
- the compound inhibits the reaction [nickel sulfate results in increased nitric oxide biosynthetic process], in Lung (PMID 23463385)
- the compound inhibits the reaction [lipopolysaccharide, E coli O55-B5 results in increased nitric oxide metabolic process], in Serum (PMID 30606963)
- the compound inhibits the reaction [[lipopolysaccharide, E coli O55-B5 results in increased nitric oxide metabolic process] which results in increased abundance of Nitrogen Oxides], in Serum (PMID 30606963)
- cobaltous chloride promotes the reaction [[Dexamethasone co-treated with the compound co-treated with beta-glycerophosphoric acid] results in increased ossification], in Bone Marrow, Mesenchymal Stem Cells, Cells, Cultured (PMID 31472278)
- [Dexamethasone co-treated with the compound co-treated with beta-glycerophosphoric acid] results in increased ossification, in Bone Marrow, Mesenchymal Stem Cells, Cells, Cultured (PMID 31472278)
- iodopravadoline inhibits the reaction [cobaltous chloride promotes the reaction [[Dexamethasone co-treated with the compound co-treated with beta-glycerophosphoric acid] results in increased ossification]], in Bone Marrow, Mesenchymal Stem Cells, Cells, Cultured (PMID 31472278)
- iodopravadoline inhibits the reaction [[Dexamethasone co-treated with the compound co-treated with beta-glycerophosphoric acid] results in increased ossification], in Bone Marrow, Mesenchymal Stem Cells, Cells, Cultured (PMID 31472278)
- [beta-glycerophosphoric acid co-treated with the compound co-treated with Dexamethasone] results in increased osteoblast development, in Fetus, Skull, Cells, Cultured (PMID 27028516)
- Hydrogen Peroxide inhibits the reaction [[beta-glycerophosphoric acid co-treated with the compound co-treated with Dexamethasone] results in increased osteoblast development], in Fetus, Skull, Cells, Cultured (PMID 27028516)
- Quercetin inhibits the reaction [Hydrogen Peroxide inhibits the reaction [[beta-glycerophosphoric acid co-treated with the compound co-treated with Dexamethasone] results in increased osteoblast development]], in Fetus, Skull, Cells, Cultured (PMID 27028516)

Compound: Ascorbic Acid (MeSH D001205)
